mt-Td (MGI:MGI:102489)
Organism: Mus musculus
Type: Gene Ontology causal activity model

Annotated activities:
- mt-Td acts causally upstream of or within translational elongation [PMID 7332926]
- mt-Td has triplet codon-amino acid adaptor activity [PMID 7332926]
Other statements:
- mt-Td (located in mitochondrion) [PMID 7332926]